# CD24 antigen
KEGG ortholog K06469
Symbol: CD24

[Pathways]
  Efferocytosis (map04148)
  Hematopoietic cell lineage (map04640)

[Functional classification]
  KEGG Orthology (KO) > Brite Hierarchies > Protein families: signaling and cellular processes > CD molecules
  KEGG Orthology (KO) > Brite Hierarchies > Protein families: signaling and cellular processes > Glycosylphosphatidylinositol (GPI)-anchored proteins
  CD molecules > Proteins
  Glycosylphosphatidylinositol (GPI)-anchored proteins > Antigens

[Genes in model organisms]
  Homo sapiens (human): CD24
  Mus musculus (house mouse): Cd24a
  Rattus norvegicus (rat): Cd24

[References]
  Kay R et al. CD24, a signal transducer modulating B cell activation responses, is a very short peptide with a glycosyl phosphatidylinositol membrane anchor. J Immunol 147:1412-6 (1991) PMID:1831224
  Suzuki T et al. CD24 induces apoptosis in human B cells via the glycolipid-enriched membrane domains/rafts-mediated signaling system. J Immunol 166:5567-77 (2001) doi:10.4049/jimmunol.166.9.5567
